Organism: Escherichia coli K-12 MG1655
EC: 2.10.1.1
General function: Involved in Mo-molybdopterin cofactor biosynthetic process
Specific function: Catalyzes the insertion of molybdate into adenylated molybdopterin with the concomitant release of AMP

Reactions
Adenylyl-molybdopterin + Hydrogen ion + Molybdate => Adenosine monophosphate + Water + molybdenum cofactor
Molybdopterin + Adenylated molybdopterin => Adenosine monophosphate + bis-molybdenum cofactor + Copper
Adenylated molybdopterin + tungsten binding cofactor => Adenosine monophosphate + tungsten bispterin cofactor + Copper

Metabolites
Adenosine monophosphate; Adenylated molybdopterin; Copper; Hydrogen ion; Molybdate; molybdenum cofactor; Molybdoenzyme molybdenum cofactor; Molybdopterin; Water

Gene Ontology
Process: biosynthetic process; cellular biosynthetic process; cellular metabolic process; coenzyme biosynthetic process; coenzyme metabolic process; cofactor metabolic process; heterocycle biosynthetic process; metabolic process; Mo-molybdopterin cofactor biosynthetic process; molybdopterin cofactor biosynthetic process; pteridine and derivative biosynthetic process

References
PMID 9278503, PMID 9515915, PMID 16738553, PMID 15632135, PMID 3045084, PMID 8905232, PMID 11428898, PMID 11525167

Protein: Molybdopterin molybdenumtransferase (moeA, b0827, UniProt P12281); also called MPT Mo-transferase